Organism: Homo sapiens

Regulation collected from pathway and interaction resources:
POU3F4 (POU domain, class 3, transcription factor 4) activates [this gene product] [HPRD, SIGNOR; PMID 9105675]
Signalling regulators without a cited paper, each activates [this gene product]: CYREN, GABRQ, NTF3, PLVAP, PRDX3, PTPN4, SCT, TNF [Wang]
DLX5 (Homeobox protein DLX-5) induces transcription of [this gene product] [Pavlidis2021; PMID 18697905]
Binding partners, no direction known: PPP1R15A [HPRD, SPIKE; PMID 16169070]

Intercellular roles and location: intracellular

Target: POU3F3
Identifier: P20264
Protein name: POU domain, class 3, transcription factor 3